Pathway figure: Model depicting the potential involvement of the Mek/ERK1/2-MAPK and the PI3K/Akt/mTOR signaling pathways at different stages of developmental myelination and during adulthood
Paper: Independent and cooperative roles of the Mek/ERK1/2-MAPK and PI3K/Akt/mTOR pathways during developmental myelination and in adulthood. Akihiro Ishii, et al. Glia. 2019 Jul;67(7):1277-1295. PMC6571146, F8
Automatic matches of the figure's words to Homo sapiens gene names (unchecked): MTOR, PDK1, TSC2, TSC1, RHEB

Caption: (a) Model depicting the potential involvement of the Mek/ERK1/2-MAPK and the PI3K/Akt/mTOR signaling pathways at different stages of developmental myelination and during adulthood. From the analysis of multiple transgenic mice, a working model is proposed here: (i) During oligodendrocytes differentiation and initiation of myelination, PI3K/Akt/mTOR pathway, not the Mek/ERK1/2-MAPK pathway is the key regulator of these events through mTORC1 activation. (ii) During active myelination, both pathways cooperate to regulate the rapid increase of myelin thickness via activation of mTORC1 and its downstream signaling molecules. (iii) During adulthood, Mek/Erk1/2-MAPK is primarily responsible for the preservation of the integrity of the myelinated axon by mechanisms not yet fully understood (?), which are largely mTOR independent. Forced overactivation of ERK1/2 in adult oligodendrocytes can re-establish the mTOR-dependent, ERK1/2-mediated program of myelin growth during adulthood (*). Relative functional importance of the two pathways at different stages is depicted by the image size of the signaling proteins. (b) Simplified schematic showing the major components of the PI3K/Akt/mTOR pathway and the hypothesized involvement of PDK1. Active PI3K phosphorylates PIP2 [phosphatidylinositol (4,5)-bisphosphate], converting it to PIP3 [phosphatidylinositol (3,4,5)-trisphosphate] on the plasma membrane. PIP3 recruits Akt and PDK1 (Phosphoinositide-dependent protein kinase-1) to the plasma membrane, enabling PDK1 to phosphorylate a conserved Thr308 on Akt. The activated Akt phosphorylates the tuberous sclerosis complex 2 (TSC2) and leads to the release of TSC inhibition of RHEB (GTPase Ras homolog enriched in brain). RHEB directly activates mTORC1 which activates p70 ribosomal S6 kinase (p70S6K) by phosphorylation at Thr389, a major site important for its activation. Activated p70S6K promote the phosphorylation of S6 ribosome protein at Ser235/236. Shown in red dotted line is the hypothetical step downstream of PI3K and upstream of Akt which potentially involves PDK1. Briefly, while the mTORC1-mediated phosphorylation of p70S6K at site T389 is clearly important for its activity, a prior direct phosphorylation by PDK1 at site T229 in its catalytic domain is believed to enhance the activity of p70S6K to reach a higher threshold level of activation (; ; ) [Color figure can be viewed at wileyonlinelibrary.com]
